# Fur regulon

Organism: Enterococcus faecalis V583
Source: RegPrecise 3
Regulator type: Transcription factor
Regulation mode: repressor
Size: 15 genes in 6 operons
Method: comparative genomics reconstruction; positions are relative to the first gene's start codon

Regulated operons:
Operon cadA
  Site: AATGAAAGTCGTTTTCATT at -97 (score 5.4)
  cadA (EF2623): Heavy metal-(Cd/Co/Hg/Pb/Zn)-translocating P-type ATPase:Heavy metal translocating P-type ATPase
Operon feoA-feoB
  Site: ATTGAGAACGATTCTCATT at -53 (score 6.2)
  feoA (EF0475): Ferrous iron transport protein A
  feoB (EF0476): Ferrous iron transport protein B
Operon yclN-yclO-yclP-yclQ
  Site: AATGAGAATCATTCTCAAT at -41 (score 6.3)
  yclN (EF3085): Iron compound ABC uptake transporter permease protein
  yclO (EF3084): Iron compound ABC uptake transporter permease protein
  yclP (EF3083): Iron compound ABC uptake transporter ATP-binding protein
  yclQ (EF3082): Iron compound ABC uptake transporter substrate-binding protein
Operon sitB-sitD-sitA-mntR
  Site: CGTGATAATCATTATCATT at -34 (score 5.6)
  sitB (EF0575): Manganese ABC transporter, ATP-binding protein SitB
  sitD (EF0576): Manganese ABC transporter, inner membrane permease protein SitD
  sitA (EF0577): Manganese ABC transporter, periplasmic-binding protein SitA
  mntR (EF0578): Manganese homeostasis transcriptional regulator MntR, DtxR family
Operon fhuC-fhuB-fhuG
  Sites: GTTGATAACGATTCTCATT at -215 (score 5.7); AGTGAGAACGATTCTCAAT at -59 (score 6)
  fhuC (EF0191): Ferrichrome transport ATP-binding protein FhuC (TC 3.A.1.14.3)
  fhuB (EF0192): Ferrichrome transport system permease protein FhuB (TC 3.A.1.14.3)
  fhuG (EF0193): Ferrichrome transport system permease protein FhuG
Operon fhuD
  Sites: ATTGAGAATCGTTCTCACT at -196 (score 6); AATGAGAATCGTTATCAAC at -40 (score 5.7)
  fhuD (EF0188): Ferrichrome-binding periplasmic protein precursor (TC 3.A.1.14.3)

Biological process: Iron homeostasis
Effector: Iron ion, (Fe2+)
Regulator family: FUR
Regulator locus tag: EF1525
Regulog: Fur - Enterococcaceae
